Reaction: N1,N5,N10-Tricaffeoyl spermidine <=> N1,N5,N10-Triferuloyl spermidine
KEGG reaction R08985

[Equation]
N1,N5,N10-Tricaffeoyl spermidine <=> N1,N5,N10-Triferuloyl spermidine

[Compounds]
  N1,N5,N10-Tricaffeoyl spermidine (C18070, C34H37N3O9)
  N1,N5,N10-Triferuloyl spermidine (C18071, C37H43N3O9)

[Substrate-product pairs]
  N1,N5,N10-Tricaffeoyl spermidine / N1,N5,N10-Triferuloyl spermidine (RC02394)

[Pathways]
  Phenylpropanoid biosynthesis (map00940)
  Biosynthesis of secondary metabolites (map01110)

[Enzymes]
  (EC 2.1.1.-)

[Comment]
  incomplete reaction
